Virtual Cell model, repository virtualcell/vcdb: Ma et al 2004 - local stimulation

Ma L, Janetopoulos C, Yang L, Devreotes PN, Iglesias PA. 2004. Two Complementary, Local Excitation, Global Inhibition Mechanisms Acting in Parallel Can Explain the Chemoattractant-Induced Regulation of PI(3,4,5)P3 Response in Dictyostelium Cells. Biophys. J. 87: 3764

Compartments: EC; IC; CM

Species
- Activated [CM]: symbol EA_pten_CM; initial 0
- PIP2_CM [CM]: initial 1000
- R_CM [CM]: initial 70
- I_pten_IC [IC]: initial 0.1
- IA_pten_IC [IC]: initial 0
- PTENA_CM [CM]: initial 0
- I_pi3k_IC [IC]: initial 0.1
- IA_pi3k_IC [IC]: initial 0
- PIP3_CM [CM]: initial 1
- BS_pi3k_CM [CM]: initial 100
- BSA_pi3k_CM [CM]: initial 0
- S_CM [CM]: initial 0
- BSA_pten_CM [CM]: initial 0
- BS_pten_CM [CM]: initial 100
- PTEN_IC [IC]: initial 0.1
- PI3K_IC [IC]: initial 0.1
- L_EC [EC]: initial 0
- Not Activated [CM]: symbol E_pi3k_CM; initial 100
- Not Activated [CM]: symbol E_pten_CM; initial 100
- PI3KA_CM [CM]: initial 0
- L_ext_EC [EC]: initial ((((13.0 + x) * (13.0 + x)) + ((13.0 + y) * (13.0 + y))) < 0.5)
- Activated [CM]: symbol EA_pi3k_CM; initial 0

Reactions
1. R7: BSA_pten_CM [CM] + PTEN_IC [IC] <=> PTENA_CM [CM]
   rate = (((kf_7 * BSA_pten_CM) * PTEN_IC) - (kr_7 * PTENA_CM))
   with kf_7 = 1 s-1.uM-1, kr_7 = 1 s-1
   in CM
2. R8: BSA_pi3k_CM [CM] + PI3K_IC [IC] <=> PI3KA_CM [CM]
   rate = (((kf_8 * BSA_pi3k_CM) * PI3K_IC) - (kr_8 * PI3KA_CM))
   with kf_8 = 1 s-1.uM-1, kr_8 = 1 s-1
   in CM
3. R9: PIP2_CM [CM] <=> PIP3_CM [CM]
   modifiers: PI3KA_CM [CM] (raises the rate), PTENA_CM [CM] (lowers the rate)
   rate = ((kf_9 * PIP2_CM * PI3KA_CM) - (kr_9 * PIP3_CM * PTENA_CM))
   with kr_9 = 10 um2.molecules-1.s-1, kf_9 = 0.01 um2.molecules-1.s-1
   in CM
4. R0: R_CM [CM] + L_EC [EC] <=> S_CM [CM]
   rate = (((kf_0 * R_CM) * L_EC) - (kr_0 * S_CM))
   with kf_0 = 15.6 s-1.uM-1, kr_0 = 0.39 s-1
   in CM
5. R3: I_pten_IC [IC] <=> IA_pten_IC [IC]
   modifier: S_CM [CM]
   rate = ((kf_3 * I_pten_IC * S_CM) - (kr_3 * IA_pten_IC))
   with kr_3 = 30 molecules.um-2.uM-1.s-1, kf_3 = 0.03 uM-1.s-1
   in CM
6. R4: I_pi3k_IC [IC] <=> IA_pi3k_IC [IC]
   modifier: S_CM [CM]
   rate = ((kf_4 * I_pi3k_IC * S_CM * S_CM) - (kr_4 * IA_pi3k_IC))
   with kf_4 = 0.0008 1.0E-9 m5.item-1.mol-1.s-1, kr_4 = 80 molecules.um-2.uM-1.s-1
   in CM
7. Rx: L_ext_EC [EC] <=> L_EC [EC]
   rate = ((kf_Rx * L_ext_EC) - (kr_Rx * L_EC))
   with kf_Rx = 1 s-1, kr_Rx = 1 s-1
   in EC
8. R5: BS_pten_CM [CM] <=> BSA_pten_CM [CM]
   modifiers: IA_pten_IC [IC] (raises the rate), Activated [CM] (EA_pten_CM) (lowers the rate)
   rate = ((kf_5 * IA_pten_IC * BS_pten_CM) - (kr_5 * EA_pten_CM * BSA_pten_CM))
   with kf_5 = 1000 uM-1.s-1, kr_5 = 8 um2.molecules-1.s-1
   in CM
9. R1: Not Activated [CM] (E_pten_CM) <=> Activated [CM] (EA_pten_CM)
   modifier: S_CM [CM] (raises the rate)
   rate = ((kf_1 * E_pten_CM * S_CM) - (kr_1 * EA_pten_CM))
   with kr_1 = 0.05 s-1, kf_1 = 5e-05 um2.molecules-1.s-1
   in CM
10. R2: Not Activated [CM] (E_pi3k_CM) <=> Activated [CM] (EA_pi3k_CM)
   modifier: S_CM [CM] (raises the rate)
   rate = ((kf_2 * E_pi3k_CM * S_CM * S_CM) - (kr_2 * EA_pi3k_CM))
   with kr_2 = 2 s-1, kf_2 = 2e-06 1.0E-24 m4.item-2.s-1
   in CM
11. R6: BS_pi3k_CM [CM] <=> BSA_pi3k_CM [CM]
   modifiers: Activated [CM] (EA_pi3k_CM), IA_pi3k_IC [IC]
   rate = ((kf_6 * BS_pi3k_CM * EA_pi3k_CM) - (kr_6 * BSA_pi3k_CM * IA_pi3k_IC))
   with kf_6 = 1 um2.molecules-1.s-1, kr_6 = 1000 uM-1.s-1
   in CM